Organism: Pseudomonas aeruginosa PAO1
General function: Involved in Mo-molybdopterin cofactor biosynthetic process
Specific function: Together with moaA, is involved in the conversion of a guanosine derivative (5'-GTP) into molybdopterin precursor Z

Protein: Molybdenum cofactor biosynthesis protein C (moaC, PA3918)